Candidate Homo sapiens genes, from OCR of the figure and alias matching: UFM1, UFC1, RPL26, UFL1, TF

Caption: RPL26 is one of the main ufmylation substrates. This ufmylation event tunes ER ribosome turnover and controls biogenesis of secreted proteins. In addition, deficiency in ufmylation feeds back to alter the expression of transcripts of extracellular matrix components. The mechanisms behind this regulation are unknown but could result in further imbalance in ER protein load because collagen proteins are the most abundant ER cargo. Another way for ufmylation to control ER stress would be through the targeting of transcription factors involved in ER proteostasis. Indeed ufmylation events at the nucleus are possible following the relocalization of UFL1. The remodeling of chromatin by ufmylation to alter transcriptional programs also appears as an exciting possibility. Histone ufmylation has been connected to the DNA damage response but it is likely that other functions are related to this type of regulation. Lastly, ufmylation components such as UFBP1 promote ER expansion and reorganization, which could be involved in the collapse and cell death observed in cells with high secretory activity and deficient for ufmylation components.
Paper: The UFMylation system in proteostasis and beyond. Yannis Gerakis, et al. Trends Cell Biol. ;29(12):974-986. PMC6917045, F3
Pathway figure: Control of proteostasis by the ufmylation pathway
